Caption: Cellular and regional differences in AQP expression that contribute to the water influx, outflow and efflux in the lens. Apical and basal tips from adjacent fiber cells interact to form the anterior and posterior sutures, respectively, that function as an extracellular influx pathway that directs ions and water into the lens and traverses the lens extracellular diffusion barrier to deliver water to the lens core. The fiber cell tips of both sutures contain AQP0, but only the apical tips of fiber cells in inner cortex that form the anterior suture contain AQP5. In the inner cortex of this anterior influx zone changes in zonular tension dynamically regulate the trafficking of AQP5 to the apical tips of fiber cells to modulate the flow of water from the anterior suture into fiber cells in this region. In the lens core we propose that water uptake is mediated mainly by AQP5 rather than truncated AQP0. Once delivered to the lens core water flows out towards the equatorial surface for the lens via an intracellular pathway mediated by gap junctions. In the inner cortical region of this outflow pathway we propose that the PH2O of fiber cells is reduced relative to the PH2O of gap junctions to facilitate the cell-to-cell movement of water. This reduction in plasma membrane PH2O is facilitated in part by recruitment of AQP0 to junctional structures that restrict the extracellular space and AQP5 to plaque like structures on the broad sides of fiber cells that have a similar distribution to gap junction plaques. Once water reaches the lens periphery it can efflux the lens via AQP1 and AQP5 in epithelial cells and AQP5 and AQP0 in differentiating fiber cells located at the lens equator. In this efflux zone PH2O can also be dynamically regulated by changes in AQP5 membrane trafficking in response to changes in zonular tension.
Paper: Lens Aquaporins in Health and Disease: Location is Everything!. Kevin L. Schey, et al. Front Physiol. 2022;13:882550. PMC9062079, F5
Pathway figure: Lens Aquaporins in Health and Disease: Location is Everything!
